Drug: Enflurane (JP19/USP/INN)
KEGG drug D00543
Also called: Ethrane (TN)

## Properties
* Formula: C3H2ClF5O
* Exact mass: 183.9714
* Mol weight: 184.49

## Efficacy
* Anesthetic (inhalation)

## Metabolism
* Enzyme: CYP2E1

## Class
* Neuropsychiatric agent
* DG02030  Anesthetics
* DG02027  General anesthetics
* DG02028  Inhalational anaesthetics
* DG01994  Halogenated hydrocarbons
* Metabolizing enzyme substrate
* DG02855  CYP2E1 substrate

## Classification
* Anatomical Therapeutic Chemical (ATC) classification > N NERVOUS SYSTEM > N01 ANESTHETICS > N01A ANESTHETICS, GENERAL > N01AB Halogenated hydrocarbons > N01AB04 Enflurane
* Drug groups > Neuropsychiatric agent > DG02030  Anesthetics > DG02027  General anesthetics > DG02028  Inhalational anaesthetics > DG01994  Halogenated hydrocarbons
* Drug groups > Metabolizing enzyme substrate > DG02855  CYP2E1 substrate
* Drugs listed in the Japanese Pharmacopoeia > Chemicals
* Drug metabolizing enzymes and transporters [br08309.html] > Drug metabolizing enzymes

## Comment
* Halogenated alkane derivative
* Same as: C07516
* ATC code: N01AB04

## Cross-references
* CAS: 13838-16-9
* PubChem: 7847609
* ChEBI: 4792
* LigandBox: D00543
* J-GLOBAL: J3.127E
